Methotrexate Action Pathway (SMP0000432, PW000268)

Organism: Homo sapiens
Category: Metabolite Pathway / Drug Action

Steps
1. 5-Formiminotetrahydrofolic acid <=> Ammonia + 5,10-Methenyltetrahydrofolic acid; enzyme: Formimidoyltransferase-cyclodeaminase (FTCD); in Cytoplasm
2. 5,10-Methenyltetrahydrofolic acid + NADPH <=> 5,10-Methylene-THF + NADP; enzyme: C-1-tetrahydrofolate synthase, cytoplasmic (MTHFD1); in Cytoplasm
3. 5,10-Methylene-THF + NADH => 5-Methyltetrahydrofolic acid + NAD; enzyme: Methylenetetrahydrofolate reductase (MTHFR); EC 1.5.1.20; in Cytoplasm
4. 5,10-Methenyltetrahydrofolic acid + NADH <=> NAD + 5,10-Methylene-THF; enzyme: Bifunctional methylenetetrahydrofolate dehydrogenase/cyclohydrolase, mitochondrial (MTHFD2); in Mitochondrion
5. Adenosine triphosphate + N5-Formyl-THF => 5,10-Methenyltetrahydrofolic acid + Adenosine diphosphate + Phosphate; enzyme: 5-formyltetrahydrofolate cyclo-ligase (MTHFS); EC 6.3.3.2; in Cytoplasm
6. Transport: Folic acid [Extracellular Space] => Folic acid [Cytoplasm]; transporter: Proton-coupled folate transporter (SLC46A1)
7. Transport: Tetrahydrofolic acid [Cytoplasm] => Tetrahydrofolic acid [Mitochondrion]
8. Formic acid [Mitochondrion] + Adenosine triphosphate [Mitochondrion] + Tetrahydrofolic acid [Cytoplasm] => Adenosine diphosphate [Mitochondrion] + Phosphate [Mitochondrion] + 10-Formyltetrahydrofolate [Cytoplasm]; enzyme: Monofunctional C1-tetrahydrofolate synthase, mitochondrial (MTHFD1L) in Mitochondrion, C-1-tetrahydrofolate synthase, cytoplasmic (MTHFD1) in Cytoplasm
9. Hydrogen Ion [Cytoplasm] + 10-Formyltetrahydrofolate [Cytoplasm] <=> Water [Mitochondrion] + 5,10-Methenyltetrahydrofolic acid [Cytoplasm]; enzyme: Bifunctional methylenetetrahydrofolate dehydrogenase/cyclohydrolase, mitochondrial (MTHFD2) in Mitochondrion, C-1-tetrahydrofolate synthase, cytoplasmic (MTHFD1) in Cytoplasm
10. Water + 10-Formyltetrahydrofolate + NADP => Carbon dioxide + Tetrahydrofolic acid + NADPH; enzyme: Cytosolic 10-formyltetrahydrofolate dehydrogenase (ALDH1L1); EC 1.5.1.6; in Cytoplasm
11. Tetrahydrofolic acid + NADP <=> NADPH + Dihydrofolic acid; enzyme: Dihydrofolate reductase (DHFR); EC 1.5.1.3; in Cytoplasm
12. Dihydrofolic acid + NADP <=> Folic acid + NADPH; enzyme: Dihydrofolate reductase (DHFR); EC 1.5.1.3; in Cytoplasm
13. L-Methionyl-tRNA(Met) + 10-Formyltetrahydrofolate => N-formylmethionyl-tRNA(fMet) + Tetrahydrofolic acid; enzyme: Methionyl-tRNA formyltransferase, mitochondrial (MTFMT); EC 2.1.2.9; in Mitochondrion
14. Adenosine triphosphate + L-Glutamic acid + Tetrahydrofolic acid => Adenosine diphosphate + Phosphate + Tetrahydrofolyl-[Glu](2); enzyme: Folylpolyglutamate synthase, mitochondrial (FPGS); EC 6.3.2.17; in Cytoplasm
15. Adenosine triphosphate + L-Glutamic acid + Tetrahydrofolyl-[Glu](2) => Tetrahydrofolyl-[Glu](n) + Adenosine diphosphate + Phosphate; enzyme: Folylpolyglutamate synthase, mitochondrial (FPGS); EC 6.3.2.17; in Cytoplasm
16. Water + Tetrahydrofolyl-[Glu](n) => L-Glutamic acid + Tetrahydrofolyl-[Glu](2); enzyme: Gamma-glutamyl hydrolase (GGH); EC 3.4.19.9; in Lysosome
17. Methotrexate + Adenosine triphosphate + L-Glutamic acid => Methotrexate polyglutamate + Adenosine diphosphate + Phosphate; enzyme: Folylpolyglutamate synthase, mitochondrial (FPGS); EC 6.3.2.17; in Cytoplasm
18. N5-Formyl-THF + L-Glutamic acid => N-Formyl-L-glutamic acid + Tetrahydrofolic acid; enzyme: Formimidoyltransferase-cyclodeaminase (FTCD); in Cytoplasm

Regulation
Inhibition (-): Methotrexate polyglutamate inhibition of Dihydrofolate reductase; Dihydrofolate reductase (DHFR) [Cytoplasm]; Methotrexate polyglutamate [Cytoplasm]
Inhibition (-): Methotrexate inhibition of Dihydrofolate reductase; Methotrexate [Cytoplasm]; Dihydrofolate reductase (DHFR) [Cytoplasm]

Linked pathways
Glutamate Metabolism (SMP0000072) via L-Glutamic acid; Methionine Metabolism (SMP0000033) via Tetrahydrofolic acid, 5-Methyltetrahydrofolic acid; Histidine Metabolism (SMP0000044) via 5-Formiminotetrahydrofolic acid, Tetrahydrofolic acid; Pyrimidine Metabolism (SMP0000046) via Dihydrofolic acid, 5,10-Methylene-THF; Purine Metabolism (SMP0000050) via Tetrahydrofolic acid, 10-Formyltetrahydrofolate; Glycine and Serine Metabolism (SMP0000004) via Tetrahydrofolic acid, 5,10-Methylene-THF; Methotrexate polyglutamate inhibition of Dihydrofolate reductase; Methotrexate inhibition of Dihydrofolate reductase

Proteins
Folylpolyglutamate synthase, mitochondrial (FPGS, Q05932); Bifunctional methylenetetrahydrofolate dehydrogenase/cyclohydrolase, mitochondrial (MTHFD2, P13995); C-1-tetrahydrofolate synthase, cytoplasmic (MTHFD1, P11586); Methionyl-tRNA formyltransferase, mitochondrial (MTFMT, Q96DP5); Monofunctional C1-tetrahydrofolate synthase, mitochondrial (MTHFD1L, Q6UB35); Cytosolic 10-formyltetrahydrofolate dehydrogenase (ALDH1L1, O75891); Formimidoyltransferase-cyclodeaminase (FTCD, O95954); 5-formyltetrahydrofolate cyclo-ligase (MTHFS, P49914); Gamma-glutamyl hydrolase (GGH, Q92820); Dihydrofolate reductase (DHFR, P00374); Proton-coupled folate transporter (SLC46A1, Q96NT5); Methylenetetrahydrofolate reductase (MTHFR, P42898)

Metabolites
10-Formyltetrahydrofolate; 5,10-Methenyltetrahydrofolic acid; 5,10-Methylene-THF; 5-Formiminotetrahydrofolic acid; 5-Methyltetrahydrofolic acid; Adenosine diphosphate; Adenosine triphosphate; Ammonia; Carbon dioxide; Dihydrofolic acid; Folic acid; Formic acid; Hydrogen Ion; L-Glutamic acid; Methotrexate; Methotrexate polyglutamate; N-Formyl-L-glutamic acid; N5-Formyl-THF; NAD; NADH; NADP; NADPH; Phosphate; Tetrahydrofolic acid; Tetrahydrofolyl-[Glu](2); Tetrahydrofolyl-[Glu](n); Water

Summary
Methotrexate is an antifolate antimetabolite used in the treatment of rheumatoid arthritis and cancer. Methotrexate is taken up into the cell by human reduced folate carriers (SLC19A1). In the cytoplasm, methotrexate is polyglutamated by folylpolyglutamate synthase, which enhances its retention inside the cell. Both methotrexate and methotrexate-polyglutamate inhibit dihydrofolate reductase, an enzyme that catalyzes the conversion of dihydrofolate into tetrahydrofolate, which is the active form of folic acid. Tetrahydrofolate is involved in many single-carbon transfer reactions, including the synthesis of DNA and RNA nucleotides. Inhibition of dihydrofolate reductase causes depletion of intracellular tetrahydrofolate, which has a cytotoxic effect, especially on rapidly dividing cells. Methotrexate-polyglutamate further inhibits de novo purine synthesis and thymidylate synthase, which contribute to methotrexate’s cytotoxic effects.

References
PMID 19373092, PMID 18297517, PMID 21876184, PMID 6323448, PMID 6687716, PMID 14702039, PMID 15164053